EC 2.5.1.80: 7-dimethylallyltryptophan synthase (BRENDA) (part 2 of 2)
Reaction: dimethylallyl diphosphate + L-tryptophan = diphosphate + 7-(3-methylbut-2-enyl)-L-tryptophan

Fan, A.; Zocher, G.; Stec, E.; Stehle, T.; Li, S.M. Site-directed mutagenesis switching a dimethylallyl tryptophan synthase to a specific tyrosine C3-prenylating enzyme (2015), J. Biol. Chem., 290, 1364-1373.
Organisms: Aspergillus fumigatus
Protein: etpPT (Q4WYG3)
Natural substrates and products: dimethylallyl diphosphate + L-tryptophan -> diphosphate + 7-(3-methylbut-2-enyl)-L-tryptophan
Substrates and products: dimethylallyl diphosphate + L-tryptophan -> diphosphate + 7-(3-methylbut-2-enyl)-L-tryptophan (the enzyme catalyzes C7-prenylation of the indole ring); enzyme 7-DMATS also accepts L-tyrosine as substrate and converts it to an O-prenylated derivative, cf. EC 2.5.1.122. 7-DMATS is also able to take L-tyrosine and two derivatives thereof as substrates and catalyzes the same O- or N-prenylation
Names used: 7-dimethylallyl tryptophan synthase; 7-DMATS

Fan, A.; Xie, X.; Li, S.M. Tryptophan prenyltransferases showing higher catalytic activities for Friedel-Crafts alkylation of o- and m-tyrosines than tyrosine prenyltransferases (2015), Org. Biomol. Chem., 13, 7551-7557.
Organisms: Aspergillus fumigatus
Protein: etpPT (Q4WYG3)
Natural substrates and products: dimethylallyl diphosphate + L-tryptophan -> diphosphate + 7-(3-methylbut-2-enyl)-L-tryptophan (C-7 prenylation)
Substrates and products: dimethylallyl diphosphate + L-o-tyrosine -> diphosphate + 5-(3-methylbut-2-enyl)-L-o-tyrosine (C-5 prenylation, proposed reaction mechanism, overview); dimethylallyl diphosphate + L-tyrosine -> diphosphate + 5-[(2E)-pent-2-en-1-yl]-L-tryptophan (O-4 prenylation); HR-ESI-MS and NMR product analysis. No activity with L-3-tyrosine
Metals and ions: Ca2+ (activates)
KM: 0.17 mM for L-o-tyrosine (pH 7.5, 37°C, recombinant enzyme)
kcat: 0.045 s-1 for L-o-tyrosine (pH 7.5, 37°C, recombinant enzyme)
kcat/KM: 0.265 mM-1 s-1 for L-o-tyrosine (pH 7.5, 37°C, recombinant enzyme)
Function: evolution (the enzyme is part of the DMATS superfamily); metabolism (the enzyme is involved in the biosynthesis of astechrome)
pH optimum: 7.5 (assay at)
Temperature optimum: 37 °C (assay at)
Names used: 7-DMATS; tryptophan C7-prenyltransferase